MNXR168731: betaine-CoA hydrolase

Reaction: N,N,N-trimethylglycyl-CoA + H2O = H(+) + glycine betaine + CoA
Mass and charge balanced.
EC numbers: 3.1.2.33 (betainyl-CoA thioesterase); 3.1.2.M6

The same reaction in each source database:
- KEGG R13307 (betaine-CoA hydrolase): Betaine-CoA + H2O <=> Betaine + CoA
- MetaCyc RXN-22883: betainyl-CoA + H2O => glycine betaine + coenzyme A + H+
- Rhea 45716: N,N,N-trimethylglycyl-CoA + H2O = glycine betaine + CoA + H(+)
